Text mining of the figure suggests these Mus musculus genes: Cdh5, ras, Mtor

Caption: The involvement of mini-YARS/mini-WARS in angiogenesisFull-length of YARS is extracellular cleaved by polymorphonuclear neutrophil (PMN) elastase or other protease molecules into C- and N-terminal fragments (mini-YARS), which can regulate angiogenesis or immune response, respectively. Mini-YARS can also transactivate VEGFR. Full length of WARS is further processed outside of cells by PMN elastase or other proteases to form mini-WARS-like fragments. Mini-WARS inhibits angiogenesis by binding to the extracellular domain of VE-cadherin. When mini-WARS is combined with VE-cadherin, it inhibits the VEGF-induced signaling pathway and ultimately suppresses the proliferation, migration, and angiogenesis of ECs. In addition, mini-WARS could inhibit mini-YARS-induced angiogenesis.
Paper: The regulatory roles of aminoacyl-tRNA synthetase in cardiovascular disease. Yulin Zou, et al. Mol Ther Nucleic Acids. 2021 Sep 3;25:372-387. PMC8399643, F2
Pathway figure: Regulatory roles of aminoacyl-tRNA synthetase in cardiovascular disease
